MNXR171506: cysteinylglycine-S-conjugate dipeptidase

Reaction: glycine + an S-substituted L-cysteine = an S-substituted L-cysteinylglycine + H2O
Not balanced or not checked.
Compounds:
- glycine (MNXM29; chebi:57305), C2H5NO2, charge 0, SMILES [NH3+]CC(=O)[O-]
- an S-substituted L-cysteine (MNXM726959; chebi:58717), C3H6NO2S*, charge 0, SMILES [*]SC[C@H]([NH3+])C(=O)[O-]
- an S-substituted L-cysteinylglycine (MNXM726748; chebi:143103), C5H9N2O3S*, charge 0, SMILES [*]SC[C@H]([NH3+])C(=O)NCC(=O)[O-]
- H2O (WATER; mnx:WATER), H2O, charge 0, SMILES [H]O[H]
EC numbers: 3.4.13.23 (cysteinylglycine-S-conjugate dipeptidase)

The same reaction in each source database:
- Rhea 60444: an S-substituted L-cysteinylglycine + H2O = an S-substituted L-cysteine + glycine
